1,4-diazabicyclo(3.2.2)nonan-4-yl(5-(3-(trifluoromethyl)phenyl)furan-2-yl)methanone
Mus musculus, Comparative Toxicogenomics Database, MeSH C547286

Effects on cell and tissue processes:
- 1,4-diazabicyclo(3.2.2)nonan-4-yl(5-(3-(trifluoromethyl)phenyl)furan-2-yl)methanone results in decreased behavioral response to formalin induced pain, in Foot (PMID 28606623)
